High-throughput cluster 162
Organism: Saccharomyces cerevisiae S288C
Source: YHTP2008, clusters from affinity purification and mass spectrometry

Subunits:
NVJ1
SWH1
TOS4

Related known complex: Swh1p-Nvj1p complex